Automatic matches of the figure's words to Homo sapiens gene names (unchecked): HMOX1, SOD1, SOD2, SOD3, CAT, CRAT, GLYAT, GABPA, NFE2L2, KEAP1

Caption: Nrf2-Keap1-ARE signaling pathway.
Paper: The Effect of Preventing Oxidative Stress and Its Mechanisms in the Extract from Sonchus brachyotus DC. Based on the Nrf2-Keap1-ARE Signaling Pathway. Meng-Jie Zhang, et al. Antioxidants (Basel). 2023 Sep;12(9):1677. PMC10525685, F5
Pathway figure: Effect of Preventing Oxidative Stress and Its Mechanisms in the Extract from Sonchus brachyotus DC. Based on the Nrf2-Keap1-ARE Signaling Pathway
